Organism: Pseudomonas aeruginosa PAO1
Location: Cytoplasmic Membrane
Specific function: transferase activity, transferring acyl groups other than amino-acyl groups

Gene Ontology:
Function: transferase activity, transferring acyl groups other than amino-acyl groups

Protein: probable acetyltransferase (PA3157); also called wbpC